ENPP2 (Homo sapiens): relations recorded in Comparative Toxicogenomics Database
This database curates links between chemicals and genes. Its gene-to-gene pairs are inferred by rule, often only because both genes are linked to the same chemical, so the cited papers may not show a direct effect.

ENPP2 changes the state of CXCR1 [PMID 16224106]; LPAR1 [PMID 16224106]; LPAR3 [PMID 30102254]; LPAR5 [PMID 30102254]; LPAR6 [PMID 18297070].
ENPP2 controls production of lysophosphatidic acid.
ENPP2 has its expression controlled by CAV1 [PMID 29940203]; ESR1 [PMID 19059307]; INS [PMID 28628672]; NOG [PMID 27188386]; P2RX4 [PMID 26072274]; P2RX7 [PMID 26072274, 29940203].
ENPP2 has its state changed by CCL2 [PMID 26072274].
ENPP2 is affected by (-)-demecolcine [PMID 23649840]; 1,2,3-Trichloropropane [PMID 22952646]; 1,3-benzothiazole-2-thiol [PMID 22952646]; 17beta-estradiol [PMID 14699072]; 2,3,7,8-tetrachlorodibenzodioxine [PMID 16054898, 16960034, 17555868, 18178546, 18796159, 19028555 and 9 more]; 3'-O-(4-Benzoyl)benzoyl ATP [PMID 26072274]; 3-isobutyl-1-methyl-7H-xanthine [PMID 28628672]; 4,4'-sulfonyldiphenol [PMID 31601247]; ATP [PMID 26072274]; Aflatoxin B2 alpha [PMID 30157460]; Arsenic [PMID 23866971]; Arsenic Trioxide [PMID 20458559]; CGP 52608 [PMID 28238834]; Cinnamyl anthranilate [PMID 22952646]; Copper [PMID 20971185]; N-acetyl-L-cysteine [PMID 26072274]; S-(1,2-dichlorovinyl)-L-cysteine [PMID 35811015]; Vincristine [PMID 23649840]; aflatoxin B1 [PMID 19770486, 20106945, 21632981, 30157460]; alpha-naphthoflavone [PMID 19028555]; amphotericin B [PMID 28534445]; atrazine [PMID 22378314]; azathioprine [PMID 19192274]; benzene [PMID 19162166]; benzo[a]pyrene [PMID 19770486, 20106945, 20713471, 21632981, 21871943, 22610609 and 2 more].
ENPP2 is affected by benzo[a]pyrene diol epoxide I [PMID 20382639]; benzo[e]pyrene [PMID 30157460]; benzyl acetate [PMID 22952646]; bis(2-ethylhexyl) phthalate [PMID 31163220]; bisphenol A [PMID 12075121, 26364221, 28628672, 29275510, 30816183, 30951980 and 5 more]; bisphenol F [PMID 28628672]; cadmium atom [PMID 21120746]; chlorendic acid [PMID 22952646]; cyclosporin A [PMID 20106945, 21632981, 25562108, 27989131]; dexamethasone [PMID 28628672]; dimethyl sulfoxide [PMID 22952646]; dioxygen [PMID 19028555]; dorsomorphin [PMID 27188386]; fenofibrate [PMID 25572481]; formaldehyde [PMID 23649840]; genistein [PMID 12075121, 15256057]; indometacin [PMID 28628672]; lipopolysaccharide [PMID 35811015]; medroxyprogesterone acetate [PMID 20843944]; methapyrilene [PMID 30157460]; methotrexate [PMID 19192274]; methyl methanesulfonate [PMID 23649840, 26011545]; methylisothiazolinone [PMID 31629900]; methylmercury chloride [PMID 28001369]; o-anisidine [PMID 28089782].
ENPP2 is affected by paclitaxel [PMID 19682730]; panobinostat [PMID 26272509, 27188386]; potassium chromate [PMID 22714537]; protein kinase inhibitor [PMID 28003376]; quercetin [PMID 21632981]; raloxifene hydrochloride [PMID 14699072, 19059307]; roxarsone [PMID 22952646]; sodium arsenite [PMID 22714537]; sodium aurothiomalate [PMID 19192274]; sulforaphane [PMID 26833863]; tamoxifen [PMID 19059307]; testosterone [PMID 22952646]; thapsigargin [PMID 22378314, 29453283]; toluene 2,4-diisocyanate [PMID 26072274, 29940203]; toluene 2,6-diisocyanate [PMID 22952646]; trichostatin A [PMID 24935251, 26272509, 27188386]; tunicamycin [PMID 22378314]; valproic acid [PMID 24383497, 26272509, 27188386, 28001369, 29154799].
ENPP2 is in a complex with RORA.